Complex: Ryanodine 2 complex
Organism: Homo sapiens
Complex Portal accession: CPX-3156
Also called: cardiac muscle ryanodine receptor complex; cardiac muscle ryanodine receptor-calcium release channel complex; Type 2 ryanodine receptor complex
Assembly: Homotetramer

A large homotetrameric intracellular calcium channel predominantly of the cardiac muscle that is crucial for excitation-contraction (E-C) coupling. Following the depolarization of the transverse tubule (T-tubule) membrane, RyR2 opening releases Ca2+ stored in the sarcoplasmic reticulum (SR) into the myoplasm. This increase of cytoplasmic Ca2+ triggers the interaction of actin and myosin that causes contraction of the cardiac muscle fibers. The E-C coupling in cardiac muscle involves RyR2 calcium release triggered by Ca2+ influx due to activation of the L-type calcium channel Cav1.2 (CPX-3195). RyR2 is required for heart development. Aberrant channel activation can lead to cardiac arrhythmia. RyR2 is also shown to play a role in beta cell survival in vitro. RyR2 physically interacts with various other proteins, small molecules and ions that modulate its activity: Low Ca+2 concentration activates RyR2, by binding to specific high-affinity Ca+2 sites. High Ca+2 concentration inhibits RyR2, by binding to less specific low-affinity Ca+2 sites. PKA binds to RyR2 altering the gating. S100A1 binding enhances the open probability of RyR2. ASPH and ATP stimulates RyR2 channel activity. Magnesium ions (Mg+2) inhibits the RyR2 channel activity. Homer-1c binding inhibits RyR2 channel opening. Calmodulin binding may inhibit open basal probability and alter the Ca-dependent activation of RyR2. FKBP binding is believed to physically stabilize the coordinated gating of the four RyRs in one RyR homotetramer and may be involved in the physical coupling between RyR tetramers. Binding to sorcin decreases open channel probability. CaMKIId binds and phosphorylates RyR2 strongly activating Ca2+ release during both diastole and systole.

Properties: The functional form of the Ryr2 calcium channel is a 30 S homotetramer of negatively charged and cooperatively coupled subunits of high molecular weight. MW (tetramer) > 2MDa The calcium release channel activity resides in the C-terminal region while the remaining part of the protein constitutes the foot structure spanning the junctional gap between the sarcoplasmic reticulum (SR) and the T-tubule. The basic architecture can be described as a mushroom, with a large cup representing ~80% of the volume located in the cytoplasm and the stalk crossing the membrane into the SR/ER lumen. The large cytoplasmic domain is the site of interactions with a large number of the modulators of channel activity. Specifically, the corners of the cytoplasmic area, also called clamps, are the sites of interactions with modulators. RyRs are arrayed in the SR and the clamps are likely to participate in intermolecular interactions with neighbouring RyRs. The large cytoplasmic domain is also the site of mutations that underlie the RyR channelopathies.

Gene Ontology: ryanodine receptor complex (GO:1990425); calmodulin binding (GO:0005516); calcium ion binding (GO:0005509); Purkinje myocyte to ventricular cardiac muscle cell signaling (GO:0086029); calcium ion transmembrane transport (GO:0070588); cellular response to caffeine (GO:0071313); calcium ion export (GO:1901660); sarcomere (GO:0030017); cardiac muscle hypertrophy (GO:0003300); regulation of heart rate (GO:0002027); ryanodine-sensitive calcium-release channel activity (GO:0005219)

Components:
RYR2 (Ryanodine receptor 2, UniProt Q92736), 4 copies

Ligands: Calmodulin (P62158).; FKBP1A (P62942).; ASPH (Q12797).; ATP (CHEBI:15422).; Magnesium ions (Mg+2) (CHEBI:18420).; S100A1 (P23297).; Sorcin (P30626); FKBP1B (P68106); CaMKIId (Q13557); Homer-1 homologue (Q86YM7-1)
Disease: Arrhythmogenic right ventricular dysplasia, familial, 2 (ARVD2) [MONDO:0016342]: A congenital heart disease characterized by infiltration of adipose and fibrous tissue into the right ventricle and loss of myocardial cells, resulting in ventricular and supraventricular arrhythmias.; Ventricular tachycardia, catecholaminergic polymorphic, 1, with or without atrial dysfunction and/or dilated cardiomyopathy (CPVT1) [MONDO:0017990]: An arrhythmogenic disorder characterized by stress-induced, bidirectional ventricular tachycardia that may degenerate into cardiac arrest and cause sudden death. Patients present with recurrent syncope, seizures, or sudden death after physical activity or emotional stress.
Rhea reactions: RHEA:29671
Reactome: R-HSA-2855184
Evidence: biological system reconstruction evidence based on orthology evidence used in manual assertion (ECO:0005544)
References: PMID 15276012, PMID 16084392, PMID 22822064, PMID 20961976, PMID 18003898, PMID 39278969